Slc18a3 (solute carrier family 18 member A3)
Rattus norvegicus, PhosphoSitePlus regulatory sites

Protein type: Membrane protein, integral; Membrane protein, multi-pass; Transporter; Transporter, SLC family
UniProt: Q62666

Modified sites with a known effect (1):
- S480 phosphorylation: GLLTRSRsERDVLLD | function: intracellular localization | note: S480 phosphorylation increases the targeting of VAChT to large dense core vesicles. | PMID 10748073; 10769030
